Target: NTM
Organism: Homo sapiens
Identifier: Q9P121
Protein name: Neurotrimin

Regulation collected from pathway and interaction resources:
1. CD79B (B-cell antigen receptor complex-associated protein beta chain) acts on NTM [Cellinker; PMID 32589946]
2. ICOSLG (ICOS ligand) acts on NTM [Cellinker; PMID 32589946]
3. OPCML (Opioid-binding protein/cell adhesion molecule) acts on NTM [Cellinker; PMID 32589946]
4. STAB1 (Stabilin-1) acts on NTM [Cellinker; PMID 32589946]
5. TNFRSF17 (Tumor necrosis factor receptor superfamily member 17) acts on NTM [Cellinker; PMID 32589946]
6. AR (Androgen receptor) regulates transcription of NTM [HTRIdb; PMID 20610535]
7. hsa-miR-182-5p targets the mRNA of NTM [miRTarBase; PMID 22917588]
8. Binding partners, no direction known: NTM [HINT, Lit-BM-17; PMID 21982860]

Intercellular roles and location: adhesion, cell adhesion, cell surface, ecm, extracellular, intracellular, peripheral, plasma membrane, plasma membrane peripheral